Glycosyltransferases: glycoengineers in human milk oligosaccharide synthesis and manufacturing
Glycosyltransferases: glycoengineers in human milk oligosaccharide synthesis and manufacturing. Alanna S. Slater, et al. Front Mol Biosci. 2025;12(NA). PMC12074965, F2

Glucose And UDP-Galactose Are Metabolised In The Golgi Of Mammary Epithelial Cells (MECs) For Lactose Synthesis: Aquaporin 3 (AQP3) facilitates the transport of glycerol (Glyc) across the plasma membrane, where glycerol kinase (GK) phosphorylates it to glycerol-3-phosphate (Glyc-P), and glycerol-3-phosphate dehydrogenase (G3PD) converts it to dihydroxyacetone phosphate (DAP). The pentose phosphate pathway (PPP) branches from glucose metabolism, contributing to nucleotide synthesis and reducing power. Glucose (Glu) is taken up into the cytoplasm via glucose transporter 1 (GLUT1) and sodium-glucose co-transporter 1 (SGLT1), while galactose (Gal) is transported by GLUT1. Inside the cytoplasm, hexokinase (HK) phosphorylates glucose to glucose-6-phosphate (Glu-6-P), which is then converted to glucose-1-phosphate (Glu-1-P) by phosphoglucomutase 1 (PGM1). UDP-glucose pyrophosphorylase 2 (UGP2) synthesizes UDP-glucose (UDP-Glu) from glucose-1-phosphate, and UDP-galactose 4′-epimerase (GALE) converts UDP-glucose to UDP-galactose (UDP-Gal). Simultaneously, galactose is phosphorylated to galactose-1-phosphate (Gal-1-P) by galactokinase 1 (GALK1). galactose-1-phosphate uridylyltransferase (G1PUT) then converts galactose-1-phosphate into UDP-galactose. The solute carrier family 35 member A2 (SLC35A2) transports UDP-galactose into the Golgi apparatus, where glucose and UDP-galactose are combined by lactose synthase to produce lactose

Text mining of the figure suggests these Homo sapiens genes: AQP3, PGM1, UGP2, GALE, GALK1, GAL
